beta-D-Gal-(1->4)-alpha-D-GlcNAc-(1->2)-beta-D-Gal-(1->4)-[alpha-L-Fuc-(1->3)]-alpha-D-GlcNAc-(1->2)-[alpha-D,D-Hep-(1->3)]3-alpha-D-Glu-(1->3)-[alpha-D-Glu-(1->6)]3-alpha-D,D-Hep-(1->3)-beta-L-Fuc-(1->3)-alpha-D-GlcNAc-diphospho-ditrans,octacis-undecaprenol (cpd47256) in ModelSEED biochemistry

formula C155H257N3O84P2, charge -2, mass 3568.652; SMILES CC(=O)N[C@H]1[C@@H](O[C@H]2[C@H](O[C@H]3[C@H](O[C@@H]4O[C@@H](C)[C@@H](O)[C@@H](O)[C@@H]4O)[C@@H](NC(C)=O)[C@@H](O[C@@H]4[C@@H](O[C@@H]5[C@H](O)[C@@H](O[C@@H]6[C@H](O)[C@@H](O[C@@H]7[C@@H](O)[C@@H](O[C@@H]8[C@@H](O)[C@@H](OC[C@H]9O[C@H](OC[C@H]%10O[C@H](O[C@H](CO)[C@H]%11O[C@H](O[C@H]%12[C@H](O)[C@@H](O[C@H]%13[C@H](O)[C@@H](CO)O[C@H](OP(=O)([O-])OP(=O)([O-])OC/C=C(/C)CC/C=C(/C)CC/C=C(/C)CC/C=C(/C)CC/C=C(/C)CC/C=C(/C)CC/C=C(/C)CC/C=C(/C)CC/C=C(\C)CC/C=C(\C)CCC=C(C)C)[C@@H]%13NC(C)=O)O[C@@H](C)[C@H]%12O)[C@@H](O)[C@@H](O)[C@@H]%11O)[C@H](O)[C@@H](O)[C@@H]%10O)[C@H](O)[C@@H](O)[C@@H]9O)O[C@H](CO)[C@H]8O)O[C@H](CO)[C@H]7O)O[C@H]([C@H](O)CO)[C@H]6O)O[C@H]([C@H](O)CO)[C@H]5O)O[C@H]([C@H](O)CO)[C@@H](O)[C@@H]4O)O[C@@H]3CO)O[C@H](CO)[C@H](O)[C@@H]2O)O[C@H](CO)[C@@H](O[C@@H]2O[C@H](CO)[C@H](O)[C@H](O)[C@H]2O)[C@@H]1O; InChIKey ROUXDNIUUGGMOI-ZCSFQPGASA-L

MetaCyc CPD2DNV-36

Formed in:
- UDP-D-galactopyranose + alpha-D-GlcNAc-(1->2)-beta-D-Gal-(1->4)-[alpha-L-Fuc-(1->3)]-alpha-D-GlcNAc-(1->2)-[alpha-D,D-Hep-(1->3)]3-alpha-D-Glu-(1->3)-[alpha-D-Glu-(1->6)]3-alpha-D,D-Hep-(1->3)-beta-L-Fuc-(1->3)-alpha-D-GlcNAc-diphospho-ditrans,octacis-undecaprenol <=> UDP + H+ + beta-D-Gal-(1->4)-alpha-D-GlcNAc-(1->2)-beta-D-Gal-(1->4)-[alpha-L-Fuc-(1->3)]-alpha-D-GlcNAc-(1->2)-[alpha-D,D-Hep-(1->3)]3-alpha-D-Glu-(1->3)-[alpha-D-Glu-(1->6)]3-alpha-D,D-Hep-(1->3)-beta-L-Fuc-(1->3)-alpha-D-GlcNAc-diphospho-ditrans,octacis-undecaprenol (rxn59984)
Consumed in:
- GDP-beta-L-fucose + beta-D-Gal-(1->4)-alpha-D-GlcNAc-(1->2)-beta-D-Gal-(1->4)-[alpha-L-Fuc-(1->3)]-alpha-D-GlcNAc-(1->2)-[alpha-D,D-Hep-(1->3)]3-alpha-D-Glu-(1->3)-[alpha-D-Glu-(1->6)]3-alpha-D,D-Hep-(1->3)-beta-L-Fuc-(1->3)-alpha-D-GlcNAc-diphospho-ditrans,octacis-undecaprenol <=> GDP + H+ + {beta-D-Gal-(1->4)-[alpha-L-Fuc-(1->3)]-alpha-D-GlcNAc-(1->2)}2-[alpha-D,D-Hep-(1->3)]3-alpha-D-Glu-(1->3)-[alpha-D-Glu-(1->6)]3-alpha-D,D-Hep-(1->3)-beta-L-Fuc-(1->3)-alpha-D-GlcNAc-diphospho-ditrans,octacis-undecaprenol (rxn57031)